MNXR193436: reaction in the MetaNetX namespace

Reaction: (2S)-2-amino-3-[(3Z)-indol-3-ylidene]propanoate (MNXM1132485) + H2O (WATER) = (3R)-3-hydroxy-L-tryptophan (MNXM1132486)
Mass and charge balanced.
Compounds:
- (2S)-2-amino-3-[(3Z)-indol-3-ylidene]propanoate (MNXM1132485; metacycM:CPD-23660), C11H10N2O2, charge 0, SMILES [NH3+][C@@H](/C=C1\C=NC2=C1C=CC=C2)C(=O)[O-]
- H2O (WATER; mnx:WATER), H2O, charge 0, SMILES [H]O[H]
- (3R)-3-hydroxy-L-tryptophan (MNXM1132486; metacycM:CPD-23661), C11H12N2O3, charge 0, SMILES [NH3+][C@H](C(=O)[O-])[C@H](O)C1=CNC2=C1C=CC=C2

The same reaction in each source database:
- MetaCyc RXN-21814: (2S)-2-amino-3-[(3Z)-indol-3-ylidene]propanoate + H2O => (3R)-3-hydroxy-L-tryptophan
